Acinetobacter phage HNH endonuclease
KEGG ortholog K27651

Functional classification
- KEGG Orthology (KO) > Not Included in Pathway or Brite > Unclassified: genetic information processing > Viral proteins
